SBML model, repository sybila/bn-ck-analysis: Cholesterol Regulatory Pathway (part 1 of 2)

Publication: PMID 19025648

BACKGROUND: Qualitative dynamics of small gene regulatory networks have been studied in quite some details both with synchronous and asynchronous analysis. However, both methods have their drawbacks: synchronous analysis leads to spurious attractors and asynchronous analysis lacks computational efficiency, which is a problem to simulate large networks. We addressed this question through the analysis of a major biosynthesis pathway. Indeed the cholesterol synthesis pathway plays a pivotal role in dislypidemia and, ultimately, in cancer through intermediates such as mevalonate, farnesyl pyrophosphate and geranyl geranyl pyrophosphate, but no dynamic model of this pathway has been proposed until now. RESULTS: We set up a computational framework to dynamically analyze large biological networks. This framework associates a classical and computationally efficient synchronous Boolean analysis with a newly introduced method based on Markov chains, which identifies spurious cycles among the results of the synchronous simulation. Based on this method, we present here the results of the analysis of the cholesterol biosynthesis pathway and its physiological regulation by the Sterol Response Element Binding Proteins (SREBPs), as well as the modeling of the action of statins, inhibitor drugs, on this pathway. The in silico experiments show the blockade of the cholesterol endogenous synthesis by statins and its regulation by SREPBs, in full agreement with the known biochemical features of the pathway. CONCLUSION: We believe that the method described here to identify spurious cycles opens new routes to compute large and biologically relevant models, thanks to the computational efficiency of synchronous simulation. Furthermore, to the best of our knowledge, we present here the first dynamic systems biology model of the human cholesterol pathway and several of its key regulatory control elements, hoping it would provide a good basis to perform in silico experiments and confront the resulting properties with published and experimental data. The model of the cholesterol pathway and its regulation, along with Boolean formulae used for simulation are available on our web site http://Bioinformaticsu613.free.fr. Graphical results of the simulation are also shown online. The SBML model is available in the BioModels database http://www.ebi.ac.uk/biomodels/ with submission ID: MODEL0568648427.

Compartments: cytosol

Species
- Insig_SREBP_SCAP: symbol S_1; initial 0; levels 0-1. Complex of proteins containing Insig1, SREBP (mostly SREBP2 but to a lesser degree SREBP1) and SCAP: Insulin-induced gene 1 protein (Homo sapiens), UniProt ID: O15503
- HMG_CoA_Reductase: symbol S_2; initial 0; levels 0-1. 3-hydroxy-3-methylglutaryl-coenzyme A reductase UniProt ID: P04035
- HMG_CoA_Synthase_RNA: symbol S_3; initial 0; levels 0-1. Transcripts of either of the two genes to produce the two HMG synthase proteins which function in the mitochondria or cytoplasm:
- Dimethyl_allyl_pyrophosphate: symbol S_4; initial 0; levels 0-1. 3,3-dimethylallyl pyrophosphate Molecular Formula: C
- Acetyl_CoA_acetyltransferase_gene: symbol S_5; initial 0; levels 0-1. Gene that transcribes acetyl coenzyme A transferase. There are two forms of acetyl coenzyme A transferase, mitochondrial and cytosolic. Mitochondrial: ACAT1
- Acetoacetyl_CoA: symbol S_6; initial 0; levels 0-1. Acetoacetyl CoA Molecular Formula:
- Acetyl_CoA: symbol S_7; initial 0; levels 0-1. Acetyl Coenzyme A Molecular Formula:
- pSREBP: symbol S_8; initial 0; levels 0-1. Precursor to SREBP (mostly SREBP2 but to a lesser degree SREBP1) Sterol regulatory element-binding protein 1 (Homo sapiens), UniProt ID:P36956 Sterol regulatory element-binding protein 2 (Homo sapiens), UniProt ID:&
- FPP_Synthase: symbol S_9; initial 0; levels 0-1. Farnesyl pyrophosphate synthase UniProt ID: P14324
- Cyp51_RNA: symbol S_10; initial 0; levels 0-1. Transcript of CYP51A1 cytochrome P450, family 51, subfamily A, polypeptide 1 [&nbs
- Geranyl_pyrophosphate: symbol S_11; initial 0; levels 0-1. geranyl diphosphate Molecular Formula: C
- HMG_CoA_Reductase_gene: symbol S_12; initial 0; levels 0-1. HMGCR ? 3-hydroxy-3-methylglutaryl-CoA reductase [Homo sapiens]
- SREBP_SCAP: symbol S_13; initial 0; levels 0-1. Complex of SREBP (mostly SREBP2 but to a lesser degree SREBP1) and SCAP: Sterol regulatory element-binding protein 1(Homo sapiens), UniProt ID: P36956 Sterol regulatory element-binding protein 2 (Homo sapines),
- Isopentenyl_pyrophosphate: symbol S_14; initial 0; levels 0-1. isopentenyl pyrophosphate Molecular Formula: C
- Acetyl_CoA_acetyltransferase: symbol S_15; initial 0; levels 0-1. Can exist in the mitochondria or in the cytosol. Acetyl-CoA acetyltransferase, cytosolic (Homo sapiens), UniProt ID:Q9BWD1 Ac
- HMG_CoA_Synthase_gene: symbol S_16; initial 0; levels 0-1. Two genes to produce the two HMG synthase proteins which function in the mitochondria or cytoplasm: HMGCS2 ? 3-hydroxy-3-methylglutaryl-CoA synthase 2 (mitochondr
- Mevalonic_Acid: symbol S_17; initial 0; levels 0-1. Mevalonic Acid Molecular Formula: C
- Mevalonyl_pyrophosphate: symbol S_18; initial 0; levels 0-1. 5-diphosphomevalonic acid Molecular Formula: C
- Desmosterol: symbol S_19; initial 0; levels 0-1. Desmosterol Molecular Formula:
- Squaline: symbol S_20; initial 0; levels 0-1. Squalene Molecular Formula: C
- FPP_Synthase_gene: symbol S_21; initial 0; levels 0-1. FDPS farnesyl diphosphate synthase [ Homo sapiens (human) ], Gene ID: 2224
- HMG_CoA_Reductase_RNA: symbol S_22; initial 0; levels 0-1. Transcript of: HMGCR ? 3-hydroxy-3-methylglutaryl-CoA reductase [Homo sapiens]
- Cyp51_gene: symbol S_23; initial 0; levels 0-1. CYP51A1 cytochrome P450, family 51, subfamily A, polypeptide 1 [ Homo sapiens (human) ], Gene ID: 1595
- FPP_Synthase_RNA: symbol S_24; initial 0; levels 0-1. Transcript of: FDPS far